Pathway figure: Proposed working model of the neuroprotective effect of CE
Paper: Neuroprotective effects of a Coeloglossum viride var. Bracteatum extract in vitro and in vivo. Rui-Yuan Pan, et al. Sci Rep. 2017;7:9209. PMC5569100, F7
Automatic matches of the figure's words to Homo sapiens gene names (unchecked): BCL2, CASP14, CASP1, GRIA2, CASP2, CASP3, CASP4, CASP12, AKT3, AKT1, AKT2, PRKCA, CASP5, CASP6, CASP7, CASP8, CASP9, CASP10

Caption: The proposed working model of the neuroprotective effect of CE. Excessive extracellular glutamate overstimulates GluRs and induces excitotoxicity, which is blocked by CE via the PKC-GluA2 axis. CE further regulates the Akt-Bcl-2-Caspase signalling pathway to prevent cell death and promote cell survival, exerting a neuroprotective effect.
